MNXR109852: S-adenosyl-L-methionine:cobalt-factor-II C20-methyltransferase

Reaction: S-adenosyl-L-homocysteine + Cobalt-factor III + H(+) = S-adenosyl-L-methionine + Cobalt-sirohydrochlorin
Mass and charge balanced.
EC numbers: 2.1.1.151 (cobalt-factor II C(20)-methyltransferase)

The same reaction in each source database:
- KEGG R05808 (S-adenosyl-L-methionine:cobalt-factor-II C20-methyltransferase): Cobalt-sirohydrochlorin + S-Adenosyl-L-methionine <=> Cobalt-factor III + S-Adenosyl-L-homocysteine
- MetaCyc 2.1.1.151-RXN: S-adenosyl-L-methionine + cobalt-sirohydrochlorin => H+ + S-adenosyl-L-homocysteine + cobalt-factor III
- ModelSEED rxn14270 (S-adenosyl-L-methionine:cobalt-factor-II C20-methyltransferase; CbiL; R05808; cobalt-factor II C20-methyltransferase): S-Adenosyl-L-methionine + Cobalt-precorrin 2 = S-Adenosyl-homocysteine + H+ + Cobalt-factor III
